Curated chemical-gene interactions, Comparative Toxicogenomics Database
Organism: Homo sapiens

The compound results in decreased expression of mRNA:
- BIRC5, HDAC9 (PMID 30481203)
- ACTA2 (PMID 24706986)
- COL1A1 (PMID 27235791)

The compound results in increased expression of protein:
- ACTA2, BCL2, FN1 (PMID 39855310)

The compound results in decreased expression of protein:
- ACTA2 (PMID 24706986)

Interactions in context:
- the compound inhibits the reaction [Silicon Dioxide results in increased expression of ACTA2 protein] (PMID 39855310)
- shikonin inhibits the reaction [the compound results in increased expression of ACTA2 protein] (PMID 39855310)
- the compound inhibits the reaction [AGT protein results in increased expression of KDR protein] (PMID 37691532)
- the compound inhibits the reaction [AGT protein results in increased expression of MMP2 mRNA] (PMID 37691532)
- the compound inhibits the reaction [AGT protein results in increased expression of MMP2 protein] (PMID 37691532)
- the compound inhibits the reaction [AGT protein results in increased expression of MMP9 mRNA] (PMID 37691532)
- the compound inhibits the reaction [AGT protein results in increased expression of MMP9 protein] (PMID 37691532)
- the compound inhibits the reaction [AGT protein results in increased expression of MYD88 protein] (PMID 37691532)
- the compound inhibits the reaction [AGT protein results in increased expression of TLR4 protein] (PMID 37691532)
- the compound inhibits the reaction [AGT protein results in increased expression of VEGFA protein] (PMID 37691532)
- the compound inhibits the reaction [AGT protein results in increased phosphorylation of RELA protein] (PMID 37691532)
- the compound inhibits the reaction [Silicon Dioxide results in increased phosphorylation of AKT1 protein] (PMID 39855310)
- the compound inhibits the reaction [Silicon Dioxide results in increased phosphorylation of AKT2 protein] (PMID 39855310)
- the compound inhibits the reaction [Silicon Dioxide results in increased phosphorylation of AKT3 protein] (PMID 39855310)
- the compound inhibits the reaction [Silicon Dioxide results in increased expression of BCL2 protein] (PMID 39855310)
- shikonin inhibits the reaction [the compound results in increased expression of BCL2 protein] (PMID 39855310)
- the compound inhibits the reaction [Silicon Dioxide results in increased expression of COL1A1 protein] (PMID 39855310)
- Lapatinib promotes the reaction [the compound inhibits the reaction [EGFR protein binds to MAPK12 protein]] (PMID 28739874)
- Lapatinib promotes the reaction [the compound inhibits the reaction [EGFR protein binds to PTPN3 protein]] (PMID 28739874)
- the compound inhibits the reaction [EGFR protein binds to MAPK12 protein] (PMID 28739874)
- [the compound inhibits the reaction [EGFR protein binds to MAPK12 protein]] which results in decreased phosphorylation of PTPN3 protein (PMID 28739874)
- [the compound inhibits the reaction [EGFR protein binds to MAPK12 protein]] which results in increased phosphorylation of EGFR protein (PMID 28739874)
- the compound inhibits the reaction [EGFR protein binds to PTPN3 protein] (PMID 28739874)
- the compound promotes the reaction [Lapatinib inhibits the reaction [EGFR protein binds to MAPK12 protein]] (PMID 28739874)
- the compound promotes the reaction [Lapatinib inhibits the reaction [EGFR protein binds to PTPN3 protein]] (PMID 28739874)
- the compound inhibits the reaction [MAPK12 protein results in increased phosphorylation of ESR1 protein] (PMID 22399296)
- [the compound inhibits the reaction [MAPK12 protein results in increased phosphorylation of ESR1 protein]] which results in decreased susceptibility to Tamoxifen (PMID 22399296)
- the compound inhibits the reaction [Silicon Dioxide results in increased expression of FN1 protein] (PMID 39855310)
- shikonin inhibits the reaction [the compound results in increased expression of FN1 protein] (PMID 39855310)
- the compound inhibits the reaction [MAPK12 protein results in increased expression of JUN protein] (PMID 22399296)
- [the compound inhibits the reaction [MAPK12 protein results in increased expression of JUN protein]] which results in decreased susceptibility to Tamoxifen (PMID 22399296)
- the compound inhibits the reaction [Busulfan results in increased expression of TGFB1 mRNA] (PMID 37597760)

Effects on cell and tissue processes:
- Lapatinib promotes the reaction [the compound results in decreased cell population proliferation], in HCT116 Cells (PMID 28739874)
- the compound promotes the reaction [Lapatinib results in decreased cell population proliferation], in HCT116 Cells (PMID 28739874)
- the compound results in decreased cell population proliferation, in HCT116 Cells (PMID 28739874)
- [the compound results in increased susceptibility to Gefitinib] which results in decreased cell population proliferation, in HCT116 Cells (PMID 28739874)
- [the compound results in increased susceptibility to Gefitinib] which results in decreased cell population proliferation, in A549 Cells (PMID 28739874)
- [the compound results in increased susceptibility to Gefitinib] which results in decreased cell population proliferation, in Colon, Cell Line, Tumor (PMID 28739874)
- [the compound results in increased susceptibility to Gefitinib] which results in decreased cell population proliferation, in Pancreas, Cell Line, Tumor (PMID 28739874)
- [the compound results in increased susceptibility to Lapatinib] which results in decreased cell population proliferation, in HCT116 Cells (PMID 28739874)
- [the compound results in increased susceptibility to Lapatinib] which results in decreased cell population proliferation, in A549 Cells (PMID 28739874)
- [the compound results in increased susceptibility to Lapatinib] which results in decreased cell population proliferation, in Colon, Cell Line, Tumor (PMID 28739874)
- [the compound results in increased susceptibility to Lapatinib] which results in decreased cell population proliferation, in Pancreas, Cell Line, Tumor (PMID 28739874)
- the compound inhibits the reaction [AGT protein results in increased cellular metabolic process], in Aorta, Endothelial Cells (PMID 37691532)
- the compound inhibits the reaction [Busulfan results in increased negative regulation of cell growth], in Spleen, Cell Line (PMID 37597760)
- the compound inhibits the reaction [AGT protein results in increased tube formation], in Aorta, Endothelial Cells (PMID 37691532)

Compound: pirfenidone (MeSH C093844)
